Regulon: ScrR regulon
Organism: Lactobacillus salivarius subsp. salivarius UCC118
Source: RegPrecise 3
Regulator type: Transcription factor
Regulation mode: repressor
Size: 3 genes in 2 operons
Method: comparative genomics reconstruction; positions are relative to the first gene's start codon
Biological process: Sucrose utilization
Effector: Sucrose-6-phosphate
Regulator family: LacI
Regulator locus tag: LSL_0064
Regulog: ScrR - Lactobacillaceae

Regulated operons:
- scrA. Site: TGTGATAAACGATTGACATA at -107 (score 6.2). Genes: scrA (LSL_0066): Sucrose-specific PTS system, EIIABC component (EC 2.7.1.69).
- scrB-scrR. Site: TATGTTATACGATTGACAGT at -81 (score 5.9). Genes: scrB (LSL_0065): Sucrose-6-phosphate hydrolase (EC 3.2.1.26); scrR (LSL_0064): Sucrose utilization transcriptional regulator ScrR, LacI family.
